Reaction: cyclopentanone + H(+) + O2 + NADPH = NADP(+) + 5-valerolactone + H2O
Mass and charge balanced.

The same reaction in each source database:
- KEGG: Cyclopentanone + Oxygen + NADPH + H+ <=> 5-Valerolactone + NADP+ + H2O
- MetaCyc: cyclopentanone + dioxygen + NADPH + H+ => 5-valerolactone + H2O + NADP+
- Rhea: cyclopentanone + NADPH + O2 + H(+) = 5-valerolactone + NADP(+) + H2O
- ModelSEED: NADPH + O2 + H+ + Cyclopentanone = H2O + NADP + 5-Valerolactone

Names: cyclopentanone,NADPH:oxygen oxidoreductase (5-hydroxylating, lactonizing); R02554; cyclopentanone monooxygenase; cyclopentanone oxygenase; cyclopentanone,NADPH:oxygen oxidoreductase (5-hydroxylating,; lactonizing)
EC numbers: 1.14.13.16 (cyclopentanone monooxygenase)
Source identifiers: KEGG R02554, MetaCyc CYCLOPENTANONE-MONOOXYGENASE-RXN, Rhea 15737, ModelSEED rxn01856
MetaNetX MNXR147693
